Pathway: thiamine diphosphate biosynthesis
Organism: Bacillus thuringiensis subsp. konkukian (strain 97-27)

Class: Cofactor biosynthesis

Member: Phosphomethylpyrimidine synthase, gene thiC (BT9727_4908), UniProt Q6HB59, EC 4.1.99.17
  5-amino-1-(5-phospho-beta-D-ribosyl)imidazole + S-adenosyl-L-methionine = 4-amino-2-methyl-5-(phosphooxymethyl)pyrimidine + CO + 5'-deoxyadenosine + formate + L-methionine + 3 H(+) [RHEA:24840]
  Cofactors: [4Fe-4S] cluster
  Evidence for the pathway: by sequence model
Member: Thiazole synthase, gene thiG (BT9727_0642), UniProt Q6HN84, EC 2.8.1.10
  [ThiS sulfur-carrier protein]-C-terminal-Gly-aminoethanethioate + 2-iminoacetate + 1-deoxy-D-xylulose 5-phosphate = [ThiS sulfur-carrier protein]-C-terminal Gly-Gly + 2-[(2R,5Z)-2-carboxy-4-methylthiazol-5(2H)-ylidene]ethyl phosphate + 2 H2O + H(+) [RHEA:26297]
  Location: Cytoplasm
  Function: Catalyzes the rearrangement of 1-deoxy-D-xylulose 5-phosphate (DXP) to produce the thiazole phosphate moiety of thiamine. Sulfur is provided by the thiocarboxylate moiety of the carrier protein ThiS. In vitro, sulfur can be provided by H(2)S.
  Evidence for the pathway: by sequence model
Member: Probable tRNA sulfurtransferase, gene thiI (BT9727_4381), UniProt Q6HCN0, EC 2.8.1.4
  [ThiI sulfur-carrier protein]-S-sulfanyl-L-cysteine + a uridine in tRNA + 2 reduced [2Fe-2S]-[ferredoxin] + ATP + H(+) = [ThiI sulfur-carrier protein]-L-cysteine + a 4-thiouridine in tRNA + 2 oxidized [2Fe-2S]-[ferredoxin] + AMP + diphosphate [RHEA:24176]
  [ThiS sulfur-carrier protein]-C-terminal Gly-Gly-AMP + S-sulfanyl-L-cysteinyl-[cysteine desulfurase] + AH2 = [ThiS sulfur-carrier protein]-C-terminal-Gly-aminoethanethioate + L-cysteinyl-[cysteine desulfurase] + A + AMP + 2 H(+) [RHEA:43340]
  Location: Cytoplasm
  Function: Catalyzes the ATP-dependent transfer of a sulfur to tRNA to produce 4-thiouridine in position 8 of tRNAs, which functions as a near-UV photosensor. Also catalyzes the transfer of sulfur to the sulfur carrier protein ThiS, forming ThiS-thiocarboxylate. This is a step in the synthesis of thiazole, in the thiamine biosynthesis pathway. The sulfur is donated as persulfide by IscS.
  Evidence for the pathway: by sequence model

Sub-pathway: 4-methyl-5-(2-phosphoethyl)-thiazole from 5-(2-hydroxyethyl)-4-methylthiazole
Step 1 of 1: Hydroxyethylthiazole kinase, gene thiM (BT9727_0352), UniProt Q6HP18, EC 2.7.1.50
  5-(2-hydroxyethyl)-4-methylthiazole + ATP = 4-methyl-5-(2-phosphooxyethyl)-thiazole + ADP + H(+) [RHEA:24212]
  Cofactors: Mg(2+)
  Evidence for the pathway: by sequence model

Sub-pathway: thiamine phosphate from 4-amino-2-methyl-5-diphosphomethylpyrimidine and 4-methyl-5-(2-phosphoethyl)-thiazole
Step 1 of 1: Thiamine-phosphate synthase, gene thiE (BT9727_0353), UniProt Q6HP17, EC 2.5.1.3
  2-[(2R,5Z)-2-carboxy-4-methylthiazol-5(2H)-ylidene]ethyl phosphate + 4-amino-2-methyl-5-(diphosphooxymethyl)pyrimidine + 2 H(+) = thiamine phosphate + CO2 + diphosphate [RHEA:47844]
  2-(2-carboxy-4-methylthiazol-5-yl)ethyl phosphate + 4-amino-2-methyl-5-(diphosphooxymethyl)pyrimidine + 2 H(+) = thiamine phosphate + CO2 + diphosphate [RHEA:47848]
  4-methyl-5-(2-phosphooxyethyl)-thiazole + 4-amino-2-methyl-5-(diphosphooxymethyl)pyrimidine + H(+) = thiamine phosphate + diphosphate [RHEA:22328]
  Cofactors: Mg(2+)
  Function: Condenses 4-methyl-5-(beta-hydroxyethyl)thiazole monophosphate (THZ-P) and 2-methyl-4-amino-5-hydroxymethyl pyrimidine pyrophosphate (HMP-PP) to form thiamine monophosphate (TMP).
  Evidence for the pathway: by sequence model
